Class: enzyme

Members:
casein kinase 1 alpha 1: CSNK1A1 (casein kinase 1 alpha 1)
casein kinase 1 alpha 1 like: CSNK1A1L (casein kinase 1 alpha 1 like)
casein kinase 1 gamma 1: CSNK1G1 (casein kinase 1 gamma 1)
casein kinase 1 gamma 2: CSNK1G2 (casein kinase 1 gamma 2)
casein kinase 1 gamma 3: CSNK1G3 (casein kinase 1 gamma 3)
casein kinase 1 delta: CSNK1D (casein kinase 1 delta)
casein kinase 1 epsilon: CSNK1E (casein kinase 1 epsilon)

Target family: Casein kinase 1 (CK1) family